CPD-18681 (cpd36814) in ModelSEED biochemistry

formula C92H165O14R6, charge 0; SMILES *CCCCCCCCCCCCC[C@@H](*)C[C@@H](C)C[C@@H](C)C[C@@H](C)C(=O)O[C@H](CCCCCCCCCCCCC*c1ccc(O[C@@H]2O[C@@H](C)[C@H](O)[C@@H](O[C@@H]3O[C@@H](C)[C@H](O)[C@@H](O)[C@H]3O)[C@H]2OC)cc1)C[C@@H](CCCC[C@H](C)[C@@H](C*)OC)OC(=O)[C@H](C)C[C@H](C)C[C@H](C)C[C@H](*)CCCCCCCCCCCCC*

Synonyms: L-rhamnosyl-mycoside B; PGL-2S; an [alpha-L-rhamnopyranosyl-(1->3)-2-O-methyl-alpha-L-rhamnopyranosyl] dimycocerosyl phenol-phthiocerol

MetaCyc CPD-18681

Formed in:
- dTDP-rhamnose + CPD-18679 <=> H+ + dTDP + CPD-18681 (rxn48338)
Consumed in:
- GDP-beta-L-fucose + CPD-18681 <=> GDP + H+ + CPD-18682 (rxn43022, EC 2.4.1.M5)